# O-Methyl anthranilate
KEGG compound C20634

Properties
* Formula: C8H9NO2
* Exact mass: 151.0633
* Mol weight: 151.16

Reactions
* S-Adenosyl-L-methionine + Anthranilate <=> S-Adenosyl-L-homocysteine + O-Methyl anthranilate (R10451, EC 2.1.1.277)
* Anthraniloyl-CoA + Methanol <=> CoA + O-Methyl anthranilate (R10681, EC 2.3.1.232)

Cross-references
* CAS: 134-20-3
* PubChem: 172232358
